Cadmium
Daphnia magna, Comparative Toxicogenomics Database, MeSH D002104

Cadmium results in increased expression of mRNA:
- CAT (PMID 20470898)
- SOD2 (PMID 24463312)

Cadmium results in decreased activity of protein:
- CAT (PMID 15907763)

Cadmium results in increased activity of protein:
- CAT (PMID 20470898)
